# Cl-
Type: inorganic

Targets:
- KNa1.1 [Kcnt1] (activator, agonist; rat; PMID 12628167)
- KNa1.2 [Kcnt2] (activator, agonist; rat; PMID 14684870)